# Ferric-enterobactin ABC transporter complex
Organism: Escherichia coli K-12
Complex Portal accession: CPX-4404
Assembly: Heteropentamer

High affinity ferric-enterobactin transporter. Member of the ATP-binding cassette (ABC) superfamily of transporters, prokaryote-type (PK-type) subfamily. Transports Fe3+ complexed to the catecholate ferric enterobactin across the inner membrane.

Properties: ATP-binding cassette (ABC) transporters are integral membrane proteins that actively transport molecules across the lipid membrane against a concentration gradient, using the energy derived from the hydrolysis of ATP. ABC transporters are composed of two transmembrane domains (TMDs) which are the integral membrane proteins and two nucleotide binding domain (NBDs) proteins associated with the TMDs on one side of the membrane. The TMDs form the transport channel and consist of several membrane-spanning alpha-helices. The NBDs bind and hydrolyse ATP. ATP binding induces conformational changes in the NBDs, forcing them into closer contact and forming the characteristic nucleotide sandwich dimer. This then causes a conformational change in the TMDs which results in the opening of the transport channel. The PK-type ABC transporters are importers that require additional periplasmic binding proteins to recruit substrates from the extracellular space and deliver them to the core transporter. Typically each component in PK-type ABC transporters is a separate protein, arising from an individual gene in an operon coding for the complete transporter.

Gene Ontology: ATP binding (GO:0005524); ferric iron binding (GO:0008199); high-affinity ferric iron transmembrane transporter activity (GO:0015092); iron import into cell (GO:0033212); ATPase activity (GO:0016887); ATP-binding cassette (ABC) transporter complex, substrate-binding subunit-containing (GO:0055052); membrane (GO:0016020)

Components:
1. fepB (Ferric enterobactin-binding periplasmic protein FepB, UniProt P0AEL6), 1 copy
2. fepD (Ferric enterobactin transport system permease protein FepD, UniProt P23876), 1 copy
3. fepG (Ferric enterobactin transport system permease protein FepG, UniProt P23877), 1 copy
4. fepC (Ferric enterobactin transport ATP-binding protein FepC, UniProt P23878), 2 copies

Ligands: Ferric enterobactin (CHEBI:144426)
EC: 7.2.2.17
Rhea reactions: RHEA:58492
Evidence: biological system reconstruction evidence based on inference from background scientific knowledge used in manual assertion (ECO:0005547)
References: PMID 10986237, PMID 18634750